# FKH1 regulon (part 2 of 2)

Organism: Saccharomyces cerevisiae S288c
Source: YEASTRACT+
Targets: 2759 genes: 2671 with DNA binding evidence, 203 with expression evidence, 115 with both
Sign: positive means that the factor raises the gene's expression

NRD1, CWC25, SUI1, SLA2, PDR16, ALG9, MGS1, PPN2, RAP1, RRG9, VID27, YNL208W, WHI3, YNL190W, RHO5, YNL179C, RPS3, TDA7, YNL174W, MDG1, APC1, BNI5, YNL165W, RIA1, YNL162W-A,
RPL42A, CBK1, YGP1, ASI2, PGA1, IGO1, YNL150W, PGA2, YNL146W, MFA2, THO2, SRV2, FPR1, YNL134C, SPC98, TOM70, NCS2, YNL115C, YNL114C, RPC19, DBP2, CYB5, INP52, LEU4, MET4,
MIC27, OCA1, PHO23, RPS7B, YPT53, YNL092W, NST1, YNL089C, TOP2, TCB2, LAT1, FKH2, YNL067W-A, RPL9B, SUN4, AQR1, YDJ1, MTQ1, ARP5, YNL058C, YNL057W, OCA2, MSG5, COG5, YIP3,
YNL043C, BOP3, IDH1, NCE103, BCL1, HHT2, HHF2, SSN8, ARK1, YNL018C, YNL017C, PUB1, PBI2, YNL013C, SPO1, PET8, CIT1, YNR001W-A, NRM1, ACC1, TIM23, RCF2, ARE2, EGO4, ARC35,
MRPS12, TRM112, FPK1, LYS9, BRE5, NOG2, YOL162W, IMA2, HXT11, HPF1, RIB4, RRP40, PPM2, YGK3, RPL25, MDH2, TRM13, TRM11, HRP1, SMF1, RPS19A, RPL18A, PTH4, SKM1, MDY2,
SHR5, ZEO1, INO4, YOL107W, YOL106W, DUF1, MHF1, ADH1, ATG19, ATP19, CRT10, ARG1, YOL057W, PSH1, AIM39, DDR2, YOL050C, GSH2, LDS2, PSK2, YOL035C, SMC5, SIL1, GAS5, YOL024W,
IFM1, TSR4, TOS7, YOL013W-A, HRD1, HTZ1, PLB3, MDM12, COQ10, CSI2, UTP23, TSR3, SLG1, YOR008C-A, YOR008W-B, TIR4, TIR2, AUS1, ERP4, PET127, DDL1, STI1, DFG16, HIR2, CKB2,
GLO4, CUE5, TOM6, STD1, RSB1, YOR050C, ETT1, ASE1, YOR062C, RPL3, YNG1, CYT1, GYP1, SGO1, CDC21, UFE1, SKI7, RTS2, BUD21, TCB1, YVC1, ECM3, RKI1, RPS7A, NUP1,
KTR1, CRC1, RAS1, YOR102W, OST2, PIN2, YOR105W, RGS2, YOR111W, ADE2, ATG40, PDR5, SLP1, PUP1, PET123, YRR1, DDP1, SWT1, RPS28A, GLN4, LCB4, YRM1, ALE1, HEM15, MPC54,
GAC1, SYC1, YOR186W, TUF1, MSB1, ULS1, TOA1, SLK19, MGM1, STE4, RUD3, RFC1, WTM1, MKK1, MGE1, KIN4, RPL33B, IRC13, DFR1, ABP140, SSP2, PUS7, ESA1, DGA1, ENV9,
SRL1, YOR248W, TUM1, TMA16, HRK1, YOR268C, PAC1, VPH1, FSF1, YTM1, TPO4, MOD5, RIM20, YOR277C, HEM4, PLP2, YOR283W, HUA2, YOR292C, RPS10A, RRS1, TIM18, MUM3, YOR302W, CPA1,
ISW2, MCH5, NOP58, COT1, FAA1, YOR318C, HSH49, GNT1, PMT3, FRT1, MYO2, RPA43, RPA190, TYE7, PYK2, PUT4, CIN1, SNX3, HAP5, RPS12, NDD1, NUD1, SAM4, THI21, VIK1,
YAH1, YPL251W, ATG41, RPL36B, HUT1, SRP68, CIN2, HSP82, YAR1, VMA11, NSL1, FAS2, USV1, ALG5, NEW1, RPL1A, PCL8, SAR1, SRP72, TYW1, RTC6, RTT10, YPL182C, CTI6, CUP9,
COX10, SVS1, KIP2, PEP4, RAD53, RRD2, MKK2, UME1, RDS2, COX11, RPL5, SPO19, HHO1, NAN1, SPC29, IDI1, HOS3, PEX25, CAR1, SSU1, MOT1, RPS9A, YPL080C, RPL21B, GCR1,
UBP16, YPL062W, ALD6, MFM1, DIG1, CAM1, YFS1, SVL3, SKS1, YPL025C, RMI1, VTC3, CTF19, IRC15, SWI1, LSP1, ULA1, AIM45, HAL1, HAA1, SUT2, CMR3, YPR015C, YOP1, NTO1,
HTS1, ARP7, GLN1, VMA13, TIF5, THP3, MCM16, MSF1, BRR1, YMC1, JID1, FCY1, YPR063C, UBA3, ISA2, NOT5, LTP1, TKL1, YPR074W-A, OPY2, YPR076W, YPR077C, ASR1, RDS3, FHL1,
COG4, ISR1, YTH1, RPN7, MRD1, PIS1, ALE2, CLB2, AXL1, NAT3, RPS23B, KAR3, YPR142C, RRP15, NCE102, YPR150W, SUE1, URN1, MAY24, TDA6, CUR1, KRE6, ORC4, RHO1, SEC23,
SMX3, PZF1, RPO26, AQY1, OPT2, YPR195C, YPR197C, SGE1, YPR202W, HED1, GDH3, YAL056C-A, GPB2, ACS1, FLC2, CYC3, CDC19, YAL037W, YAL034C-B, MTW1, LDS1, PSK1, TPD3, ERP2, SSA1,
EFB1, VPS8, TFC3, RFA1, BUD14, ADE1, CDC15, PAU7, SRO77, BNA4, BRN1, YBL096C, ROX3, RPL32, SCS22, HOI1, BOI1, ALG3, YBL081W, PET112, NUP170, AAR2, RPS8A, KTI11, PRX1,
KIP1, YBL062W, CMC2, IAI11, SHP1, PTH2, PTC3, SAS3, COR1, YBL044W, ECM13, PRE7, APL3, SHE1, PET9, YBL029C-A, YBL029W, UTP20, HTA2, HTB2, ECM15, DSF2, FLR1, HHF1, HHT1,
IPP1, YBR013C, GRX7, POA1, CHS3, CDS1, RKM3, FIG1, QDR3, REB1, REG2, YBR051W, YBR053C, MUM2, NRG2, TIP1, BAP2, TAT1, HSP26, SPT7, UBC4, TEC1, RPL19A, AAC3, YBR085C-A,
POL30, IML2, ARP4, SCP160, PRY1, PRY3, ICS3, NET1, APQ13, UTP18, YJL068C, YJL067W, NUP82, YHC3, IKS1, RTT101, AIM22, GYP6, YJL043W, MHP1, SNX4, TAD2, VPS53, ECM19, NFT1,
YBR196C-A, COQ21, YCR024C-B, EGO2, YDR003W-A, PCC1, TRR4, YDR169C-A, CSH1, YDR246W-A, YDR524C-B, YER053C-A, YER175W-A, YER188C-A, YGL007C-A, MIN10, YGL006W-A, YGR121W-A, YGR146C-A, SUF10, YGR240C-A, YHR007C-A, YHR086W-A, NBL1, YIL134C-A,
YJL136W-A, CMI7, DPI8, MCO6, LLP1, YKL096C-B, YKL068W-A, LYS21, YLL006W-A, HSK3, YLR264C-A, DPA10, YLR342W-A, EMT5, EMT3, YMR001C-A, YML100W-A, TRN1, YSF3, YMR175W-A, CMC4, YMR230W-A, YMR242W-A, VMA9, AMK1,
EMT2, YNL067W-B, SLO1, YNL042W-B, KSH1, YOL166W-A, EMT1, YOL019W-A, YOR072W-B, YOR316C-A, IMT4, YPL152W-A, SUF1, YAL016C-B, YAL037C-A, YBL071C-B, YBR196C-B, MNC1, YJL077W-B, EMT4, SUF11, SUF16, SUF17, SUF2, SUF3,
SUF6, SUF7, SUP17, SUP19, SUP2, SUP3, SUP4, SUP5, SUP51, SUP6, SUP61, YGR161W-C, YGR174W-A, YLR412C-A, YPR159C-A, YNCF0011C, YNCG0034W, YNCJ0005C, YNCK0019W, YNCL0035C, YNCE0016C, YNCG0036W, YNCL0004C, YNCO0029C, YNCB0017C,
YNCG0030C, YNCP0007C, YNCB0016W, YNCJ0006W, YNCJ0013C, YNCJ0026W, YNCK0018C, YNCL0008W, YNCL0040W, YNCO0019W, YNCD0021C, YNCI0004W, YNCC0001C, YNCE0012W, YNCE0027C, YNCG0016C, YNCI0011W, YNCJ0002C, YNCK0005C, YNCL0044W, YNCM0010W, YNCD0023C, YNCH0010C, YNCM0019W, YNCP0008C,
YNCP0011C, YNCB0005C, YNCD0001W, YNCD0020W, YNCE0004C, YNCF0008C, YNCG0039W, YNCJ0017C, SUF23, YNCP0009W, YNCP0023W, YNCE0013W, YNCE0021C, YNCG0003C, YNCH0001W, YNCK0012C, YNCM0020W, YNCB0004W, YNCE0025C, YNCE0029C, YNCI0005W, YNCL0038W, YNCN0012C, YNCN0015W, YNCP0020W,
YNCP0024C, YNCD0026W, YNCE0022C, YNCF0014C, YNCG0005W, YNCG0041W, YNCJ0018W, YNCK0007W, YNCM0025C, YNCD0003W, YNCG0029C, YNCD0031C, YNCG0040C, YNCL0034W, YNCM0027W, YNCN0007W, YNCG0028W, YNCB0001W, YNCD0008W, YNCK0004W, YNCJ0029W, YNCL0037W, YNCC0005W, YNCF0004C, YNCK0003W,
YNCN0017W, YNCO0005W, YNCO0018W, YNCL0001W, YNCN0009W, YNCN0011W, YNCO0011W, YNCB0013W, YNCC0010C, YNCD0009W, YNCE0014W, YNCE0008C, YNCL0009C, YNCD0013C, YNCJ0008W, YNCL0007W, YNCB0015W, YNCE0010W, YNCG0038C, YNCJ0014C, YNCK0006C, YNCM0033C, YNCM0004C, YNCB0006W, YNCD0028W,
YNCE0005W, YNCG0025C, YNCJ0023C, YNCM0009C, YNCF0009C, YNCB0007W, YNCC0014W, YNCD0005C, YNCH0003C, YNCI0002W, YNCJ0001C, YNCN0004W, YNCN0010C, YNCO0002W, YNCO0013C, YNCG0027W, YNCE0023W, YNCE0026W, YNCG0018C, YNCG0037W, YNCG0002C, YNCJ0015W, YNCK0011C, YNCL0036C, YNCM0023C,
YNCM0029C, YNCO0021C, YNCD0022C, YNCH0016C, YNCD0007C, YNCG0009C, YNCG0042C, YNCJ0019C, YNCK0010W, YNCM0022C, YDR524W-C, MEO1, YER145C-A, YJL077W-A, MIN9, MRA1

ChIP-exo (direct evidence; Rossi 2021, PMID 33692541). Strain BY4741. Condition: YPD medium, 25.C. Genes bound (601):
SIF2, YMC2, TEF2, TFC1, PTC4, HSL7, CKS1, YBR138C, ATG42, ICS2, AMN1, YSY6, EXO5, LDH1, APM3, SNF5, COS2, YCL068C, VAC17, SPB1, DCC1, BUD3, CDC10, MRPL32, ADY2,
PGK1, PMP1, YCR025C, BUD31, ERS1, TUP1, YCR085W, MSH3, CDC39, CDC50, OCA4, HXT15, BRE4, PTP1, SSB1, PRR2, DUN1, GET3, NDE2, SUB2, AHK1, YET3, PSA1, ERP3, CDC7,
RCR2, TRP1, ATG31, RPS11A, NSI1, ENA5, ENA2, ENA1, RAD55, SED1, TVP23, AFR1, VTC5, TMN2, TRS85, PDS1, FIN1, YDR131C, YCF1, CSN9, NVJ3, YDR209C, CPP2, GTB1, YDR222W,
VHS1, SWM1, DIN7, AKR1, YDR278C, SRB7, TFB1, PIB1, RAD34, YCG1, MUS81, TRS120, YHP1, PPN1, TRS31, PAC11, SLD5, RPL37B, PLM2, AGE1, API2, PAD1, DLD3, CAN1, NPR2,
CIN8, POL5, RML2, SPF1, ECM10, GTT3, NPP2, EDC3, GCN4, YEL008W, MIT1, YER010C, YPT31, FIR1, SPO73, PIC2, THO1, VHR2, ICL1, ARG56, RNR1, RPS24A, AIM10, RAD51, RPS8B,
GLO3, YCK3, DSE1, RSP5, RPS26B, PMD1, BUR6, BMH1, PDA1, YPT1, RIM15, HAC1, STE2, GAT1, GNA1, MDJ1, CDC4, YPI1, RPN11, DCV1, YFR018C, FAB1, SMC2, YFR035C, CDC26,
OSW7, SAP155, YFR057W, MNT2, ADH4, MDM34, KIP3, CHC1, POX1, COX13, SUA5, HUR1, PMR1, YGL159W, RPL1B, COQ8, ARO5, CDC20, RPL28, YGK1, SEH1, SRM1, PAN2, SPC105, YGL088W,
MPS2, HSF1, ALG2, MRH4, PYC1, SCW11, CWH41, STT3, ALK1, PMA1, BRP1, EFM5, RPL26B, KSS1, BUD9, FMP48, PRP31, DBF2, ASK10, ESP1, TEL2, YGR111W, MEP1, SKN1, PEX35,
PUS6, BUB1, TDH3, YTA7, CWC22, SCW4, PXR1, RPL8A, WSC4, RIM4, RPS20, YLF2, SHU1, YHL005C, MRP4, OSH7, TIM10, YHR020W, RRM3, ERC1, YHK8, FSH1, FYV4, VMA22, RPP1,
IPI1, NAM8, YNG2, MSR1, HXT1, HXT5, SBE22, COX23, TOM71, EPT1, RPL42B, CHS7, DSE2, MTC6, SPO12, ENO2, CTR2, RGD3, GND1, AIM46, RPN10, RPS4B, SKN7, SET5, PHO12,
IMD2, IMA3, POT1, BNR1, FKH1, ASG1, TAO3, SIM1, RGI2, PCL7, EST3, DCG1, HXT9, PRP21, ECM25, RPS14B, RPS22A, RPL39, SWE1, CPS1, DAS1, GLG2, YJL118W, MDV1, PAM16,
BBC1, MPS3, NOP9, TDH2, SPC1, CAL4, GEA1, CPR7, BFA1, CCT5, JSN1, BUD4, YJR098C, CPA2, YMR1, PXP2, NNF1, RSM7, YJR115W, RPS5, RPS4A, HXT16, EAP1, TOR2, MNN4,
PTK1, YKT6, MIA40, APE2, DBR1, SDH1, OAC1, MTC2, YKL097C, CWP2, SMY1, YKL069W, YKL063C, BLI1, FBA1, TCD2, GPX1, LAC1, MET14, VPS1, YKR041W, UTH1, DYN1, RHO4, GLG1,
TIF1, TFA2, LAS1, RPF2, ESL2, HSP104, ORC3, CMS1, THI73, LOT6, RPL15A, NFG1, PDC1, STU2, RPL10, FMP25, AHP1, CCW12, HOG1, ACE2, USB1, YLR156W, YLR159W, YLR161W, YLR162W,
RPS31, UPS2, ATG26, MMR1, PNP1, CLB4, FAR10, YEF3, YLR257W, SEC22, YCS4, CTS1, YLR287C, ECM38, EXG1, ACO1, RPL26A, BUD8, ILV5, ADE13, VPS38, CTF3, NAM2, CCW14, BDF1,
DUS3, RPL31B, DIF1, CAR2, TUB3, PHO84, YML119W, RPL6A, ITT1, TEM1, RPS1B, AMD1, SRC1, RPS17A, NSE5, MIN4, YAP1, AIM34, PLB2, YMR007W, MRPL3, CSI1, TVP18, ABF2, PDS5,
CTF18, SEC14, SEG1, SPC24, JLP2, REC114, SIP5, YMR141C, RPL13B, RPS16A, FDO1, INP2, SSO2, ADD37, HSC82, YMR187C, VTI1, CIK1, CLN1, PFK2, YMR206W, SCJ1, GAS3, RCE1, BUL1,
TDA1, LCB1, DYN3, ADE4, ELP6, PCL1, WSC2, SSU72, ALG9, MGS1, SSB2, TDA7, MDG1, APC1, SKO1, RPL42A, YNL146W, MFA2, AAH1, CYB5, NOP15, APP1, YPT53, YNL092W, NST1,
RHO2, TOP2, FKH2, RPL9B, SUN4, MSG5, ARK1, LRO1, NRM1, RCF2, LYS9, MNT4, HXT17, MAN2, YNR077C, HRP1, RPL18A, MHF1, ADH1, YOL085C, SIL1, GAS5, YOL024W, TOS7, TIR2,
RSB1, ETT1, ASE1, RPL3, SGO1, RPS7A, RAS1, OST2, PIN2, YOR105W, PDR5, SLP1, TOA1, SLK19, GEP3, WTM2, WTM1, KIN4, DFR1, ABP140, ENV9, SRL1, YTM1, SNF2, TIM18,
MUM3, RPL20B, HSH49, FRT1, MYO2, TYE7, RPS12, MRS6, NDD1, NUD1, VIK1, ATG41, ALG5, KIP2, FRK1, MKK2, IDI1, HOS3, CAR1, RPS6A, RPS9A, UBP16, ALD6, DIG1, CAM1,
SVL3, RMI1, ICL2, SUT2, ARP7, GLN1, NOT5, OPY2, YPR078C, TEF1, GRS2, FHL1, CLB2, KAR3, RRP15, TPO3, CUR1, ACS1, FLC2, CDC19, FUN12, MTW1, MYO4, FRT2, LTE1,
EFB1, SEN34, PHO11, BRN1, BOI1, ALG3, SSA3, AAR2, RPS8A, SAS3, RIB1, HEK2, SHE1, DSF2, FLR1, HHF1, POA1, CDS1, RKM3, RPL4A, RPS11B, REG2, BAP2, TAT1, SLM4,
ECM33, ECM19, YCR024C-B, EGO2, PCC1, YDR524C-B, YER188C-A, YGR121W-A, NBL1, YJL136W-A, YIR018C-A, YLR157C-C, YLR156C-A, YLR285C-A, CMC4, AMK1, KSH1, YOL019W-A, YOR072W-B, YOR316C-A, YJL077W-B, YHR214C-E, YLR159C-A, YDR524W-C, CMI8,
YJL077W-A

Northern blot - wt vs TF mutant (indirect evidence; Hollenhorst 2000, PMID 10747051). Strain S288c. Condition: YPD medium; mid-log phase. Genes positively regulated (1):
CLB2

Microarray analysis - wt vs TF mutant (indirect evidence; Zhu 2000, PMID 10894548). Strain W303. Condition: 15, 30, 45, 60 min after release of G1 phase synchronization. Genes negatively regulated (14):
YPC1, HSP31, PIC2, PNC1, CRG1, YPS6, FMP33, YML131W, GTO3, YGP1, SMF1, HAL1, PRX1, MIP6

Microarray analysis - wt vs TF mutant (indirect evidence; Zhu 2000, PMID 10894548). Strain W303. Condition: 15, 30, 45, 60 min after release of G1 phase synchronization. Genes regulated, sign not stated (7):
CYK3, BUD9, SIC1, GAS3, SFG1, CLN3, KIN3

Northern blot - wt vs TF mutant (indirect evidence; Zhu 2000, PMID 10894548). Strain W303. Condition: 0-180 min after release of G1 phase synchronization. Genes regulated, sign not stated (2):
SWI5, CLB2

Microarray WT vs TF (FKH1/2) double deletion mutant (expression oscilation during cell cycle) (indirect evidence; Zhu 2000, PMID 10894548). Strain W303. Condition: 15, 30, 45, 60 min after release of G1 phase synchronization. Genes regulated, sign not stated (1):
PRY3

 (Koranda 2000, PMID 10894549). Strain S288c. Genes regulated, sign not stated (1):
CLB2

Gus - wt vs TF mutant (indirect evidence; Kumar 2000, PMID 10959837). Strain S288c. Condition: YPD medium; mid-log phase. Genes positively regulated (1):
SWI5

Northern blot - wt vs TF mutant (indirect evidence; Kumar 2000, PMID 10959837). Strain S288c. Condition: YPD medium; mid-log phase. Genes positively regulated (1):
CDC5

lacZ - wt vs TF mutant (indirect evidence; Kumar 2000, PMID 10959837). Strain S288c. Condition: YPD medium; mid-log phase. Genes positively regulated (1):
CLB2

lacZ - wt vs TF mutant (indirect evidence; Hollenhorst 2001, PMID 11562353). Strain S288c. Condition: YPD medium; mid-log phase. Genes positively regulated (1):
FKH2

Microarray analysis - wt vs TF mutant (indirect evidence; Shapira 2004, PMID 15371544). Strain S288c. Genes regulated, sign not stated (6):
AMN1, DSE2, CTS1, SUR7, SFG1, CLB2

Northern blot - wt vs TF mutant (indirect evidence; Sherriff 2007, PMID 17283050). Strain S288c. Condition: YPD medium; mid-log phase. Genes positively regulated (1):
CLB2

Northern blot - wt vs TF mutant (indirect evidence; Casey 2008, PMID 18045995). Strain W303-1A. Condition: wt vs TF mutant. Genes negatively regulated (1):
CLB2

Northern blot - wt vs TF mutant (indirect evidence; Casey 2008, PMID 18045995). Strain W303-1A. Condition: wt versus TF overexpression. Genes negatively regulated (1):
MATA1

RT-PCR - wt vs TF mutant (indirect evidence; Chavel 2010, PMID 20333241). Strain SIGMA1278b. Condition: wt vs DELTAfkh1DELTAfkh2: total RNA was isolated from 25 ml cultures grown in YEP GAL for 8h. Genes positively regulated (2):
MSB2, FLO11

Microarray analysis - WT vs TF Deletion (indirect evidence; Reimand 2010, PMID 20385592). Strain BY4741; S288C; R1158. Condition: Standard YPD conditions Dataset ewxtracted from The Longhorn Array Database (LAD). Transcription factor gene deletion. Genes negatively regulated (25):
YBR116C, MTC4, NPC2, PHM6, ATP5, VTC1, KEG1, YJL118W, COS9, PNP1, YLR326W, ORM2, ATG33, SML1, RCH1, GAS3, YIP3, YNL043C, ARF3, SAR1, CIT3, PEX22, MTW1, DFP2, NET1

RNA-seq - wt vs TF mutant (indirect evidence; Knott 2012, PMID 22265405). Strain S288c. Condition: G1-phase arrested cells. Genes positively regulated (6):
PHO5, SER3, QDR2, YJR154W, MET1, DIP5

RNA-seq - wt vs TF mutant (indirect evidence; Knott 2012, PMID 22265405). Strain S288c. Condition: YPD medium; mid-log phase. Genes negatively regulated (12):
ATG22, ARG56, AIM14, AMS1, QCR8, JEN1, PNP1, ARG1, SLK19, HOS3, ARG3, IKS1

RNA-seq - wt vs TF mutant (indirect evidence; Knott 2012, PMID 22265405). Strain S288c. Condition: G1-phase arrested cells. Genes negatively regulated (12):
BUD3, HSP30, SPC97, DYN1, STU2, YCS4, TUB1, AIM34, FKH2, IQG1, TDA6, BRN1

RNA-seq - wt vs TF mutant (indirect evidence; Knott 2012, PMID 22265405). Strain S288c. Condition: YPD medium; mid-log phase. Genes positively regulated (16):
RPS14A, PRM7, BSC1, HAC1, GAT1, DUG1, FAA3, UTH1, THI73, PDC1, CTS1, PLB2, EGT2, SUN4, SRL1, PRY3

RT-PCR - wt vs TF mutant (indirect evidence; Linke 2013, PMID 23874301). Strain S288c. Condition: S phase arrested cells, in a DELTAfkh2 strain. Genes positively regulated (1):
CLB2

Northern blot - wt vs TF mutant (indirect evidence; Nguyen 2014, PMID 25407679). Strain S288c. Condition: nutrient-limited GLU-based medium depleted for tryptophan. Genes positively regulated (1):
HMO1

Northern blot - wt vs TF mutant (indirect evidence; Shi 2016, PMID 27555611). Strain S288c. Condition: YPD growth in a DELTAfkh2 strain. Genes positively regulated (3):
CDC5, PRT1, CLN2

RT-PCR - wt vs TF mutant (indirect evidence; Linke 2017, PMID 28649434). Strain BY4741 fkh1DELTA. Condition: BY4741 fkh1DELTA; yeast cells treated with 5 microg/ml NOCODAZOLE; YPD medium; 30.C. Genes negatively regulated (2):
CLB3, CLB4

RT-PCR - wt vs TF mutant (indirect evidence; Linke 2017, PMID 28649434). Strain BY4741 fkh1DELTAfkh2DELTA. Condition: BY4741 fkh1DELTAfkh2DELTA; yeast cells treated with 5 microg/ml NOCODAZOLE; YPD medium; 30.C. Genes positively regulated (4):
CLB3, CLB1, CLB4, CLB2

RT-PCR - wt vs TF mutant (indirect evidence; Linke 2017, PMID 28649434). Strain BY4741 fkh1DELTA. Condition: BY4741 fkh1DELTA; yeast cells treated with 75 mM Hydroxyurea; YPD medium; 30.C. Genes positively regulated (2):
CLB3, CLB2

RT-PCR - wt vs TF mutant (indirect evidence; Linke 2017, PMID 28649434). Strain BY4741 fkh1DELTAfkh2DELTA. Condition: BY4741 fkh1DELTAfkh2DELTA; yeast cells treated with 75 mM Hydroxyurea; YPD medium; 30.C. Genes positively regulated (4):
CLB3, CLB1, CLB4, CLB2

Western blot - wt vs TF mutant (indirect evidence; Linke 2017, PMID 28649434). Strain BY4741 fkh1DELTA. Condition: BY4741 fkh1DELTA; YPD medium; 30.C. Genes positively regulated (1):
CLB3

RT-PCR - wt vs TF mutant (indirect evidence; Linke 2017, PMID 28649434). Strain BY4741 fkh1DELTA. Condition: BY4741 fkh1DELTA; yeast cells treated with 5 microg/ml NOCODAZOLE; YPD medium; 30.C. Genes positively regulated (2):
CLB1, CLB2

RT-PCR - wt vs TF mutant (indirect evidence; Linke 2017, PMID 28649434). Strain BY4741 fkh1DELTA. Condition: BY4741 fkh1DELTA; yeast cells treated with 75 mM Hydroxyurea; YPD medium; 30.C. Genes negatively regulated (2):
CLB1, CLB4

RT-PCR - wt vs TF mutant (indirect evidence; Ghavidel 2018, PMID 29519938). Strain BY4741 fkh1DELTAfkh2DELTA. Condition: BY4741 fkh1DELTAfkh2DELTA vs WT; YPD medium; young cells. Genes negatively regulated (6):
VMA1, VMA8, VMA21, VMA10, VMA6, VMA13

RT-PCR - wt vs TF double mutant (indirect evidence; PMID 37423303). Strain W303. Condition: sincronized G2/M phase cells (cell cycle). Genes positively regulated (3):
SWI5, CLB2, IRC8

 (Althoefer 1995, PMID 7565744). Strain S288c. Genes regulated, sign not stated (1):
CLB2

Microarray analysis - wt vs TF mutant (indirect evidence; Zhu 2000, PMID 10894548). Strain W303. Condition: 15, 30, 45, 60 min after release of G1 phase synchronization. Genes positively regulated (33):
BUD3, GDH2, PCL9, SWI5, SIT1, DSE1, SCW11, ALK1, CLB1, MYO1, DSE2, PHO12, AIM20, TAO3, MOB1, BUD4, ACE2, MMR1, FRE1, CTS1, BDF1, SRC1, CDC5, EGT2, SUN4,
YNL058C, HST3, SPS4, IQG1, KIP2, FRK1, CLB2, PRY3

Microarray analysis - WT vs TF Deletion (indirect evidence; Reimand 2010, PMID 20385592). Strain BY4741; S288C; R1158. Condition: Standard YPD conditions Dataset ewxtracted from The Longhorn Array Database (LAD). Transcription factor gene deletion. Genes positively regulated (72):
FES1, KTR4, KTR3, YPT10, YCR099C, NAT1, YDL038C, SNF11, CTH1, UTP4, SVF1, FRD1, SMB1, DSE1, ALR2, UBP6, ARO2, TAF6, BUD9, YGR117C, YGR130C, YGR201C, ZPR1, CWC22, TCD1,
YCK1, CRP1, LNP1, PHO12, YIL067C, CDC6, TGL1, RSC58, MLO50, YLR345W, MAG2, SST2, RRB1, SSO2, GYL1, ABZ2, YMR290W-A, PDR17, SKO1, DCP2, MKS1, DBP6, YNR042W, CYC2, HIR2,
WHI2, UFE1, MKK1, MRS6, ATF1, SAM4, HSP82, TFB2, PEX25, BRO1, GCR1, TRM44, SWI1, GLN1, SEC8, AQY1, PHO11, YBL096C, YBL094C, UBP13, PIN4, YML100W-A

Systematic name: YIL131C
Product: forkhead family transcription factor FKH1
